Ortholog: small subunit ribosomal protein S31
KEGG ortholog K17410
Symbol: MRPS31

[Pathways]
  Ribosome (map03010)

[Functional classification]
  KEGG Orthology (KO) > Brite Hierarchies > Protein families: genetic information processing > Ribosome
  Ribosome > Ribosomal proteins > Mitochondria/ Chloroplast > Small subunit
  Ribosomal proteins [br01610.html] > Ribosomal proteins in prokaryotes and eukaryotes

[Genes in model organisms]
  Homo sapiens (human): MRPS31
  Mus musculus (house mouse): Mrps31
  Drosophila melanogaster (fruit fly): mRpS31
  Caenorhabditis elegans (nematode): mrps-31
  Rattus norvegicus (rat): Mrps31
  Danio rerio (zebrafish): mrps31

[Cross-references]
  GO: 0005763

[References]
  Cavdar Koc E et al. The small subunit of the mammalian mitochondrial ribosome. Identification of the full complement of ribosomal proteins present. J Biol Chem 276:19363-74 (2001) PMID:11279123
